SLC12A3
Type: protein
Organism: Homo sapiens
Identifier: P55017
Protein name: Solute carrier family 12 member 3

Curated causal relations that act on it:
1. OXSR1 (Serine/threonine-protein kinase OSR1) up-regulates SLC12A3 by phosphorylation at Thr60 (MRTFGYNtIDVVPTY).
  Evidence (PMID 18270262; Homo sapiens, HEK-293 cell, kidney): We demonstrate that the spak and osr1 kinases that are activated by wnk1 phosphorylate human ncc at three conserved residues (thr46, thr55 and thr60) / our results also indicate that phosphorylation of thr60 plays the most crucial role in triggering the activation of ncc in hek293 cells and its mutation also inhibits phosphorylation of the adjacent thr46 and thr55 sites.
2. WNK3 (Serine/threonine-protein kinase WNK3) up-regulates the activity of SLC12A3 by phosphorylation.
  Evidence (PMID 21613606): We have shown that with-no-lysine kinase 3 (WNK3) possesses several properties that suggest it could be the Cl−/volume-sensitive regulatory kinase that, in association with protein phosphatases, reciprocally modifies the phosphorylation/dephosphorylation states of the SLC12 proteins and thus their activities WNK3 activates NKCC1/2 and NCC and inhibits the KCCs
3. WNK4 (Serine/threonine-protein kinase WNK4) up-regulates the activity of SLC12A3 by phosphorylation at Thr50 (SHLTHSStFCMRTFG).
  Evidence (PMID 22342722; in vitro; Q9BYP7:p.Glu562Lys (mutation causing interaction);Q9BYP7:p.Asp564Ala (mutation causing interaction);Q9BYP7:p.Gln565Glu (mutation causing interaction)): Threonine 48 was identified as the WNK4 phosphorylation site at mouse NCC . Thus, WNK4 stimulates NCC in three ways: (1) direct phosphorylation and in turn increasing NCC protein abundance; (2) facilitating the phosphorylation of NCC by SPAK/OSR1 indirectly, and (3) phosphorylating and activating SPAK/OSR1. Evidences from early studies using Xenopus oocytes and mammalian cells indicate that WNK4 inhibits NCC and PHAII-causing mutations relieve the inhibition
4. WNK4 (Serine/threonine-protein kinase WNK4) down-regulates the activity of SLC12A3 (indirect).
  Evidence (PMID 22342722): Evidences from early studies using Xenopus oocytes and mammalian cells indicate that WNK4 inhibits NCC and PHAII-causing mutations relieve the inhibition
5. STK39 (STE20/SPS1-related proline-alanine-rich protein kinase) down-regulates the activity of SLC12A3 by phosphorylation at Thr55 (SSTFCMRtFGYNTID).
  Evidence (PMID 25651566; Mus musculus): SPAK directly phosphorylates NCC and its effects on NCC are universally associated with phosphorylation This adds to the evidence that SPAK-mediated phosphorylation acts primarily to increase activity of individual cotransporters without affecting the amount of NCC on the surface  the kinase (SPAK) that phosphorylates NCC at T53